Organism: Homo sapiens
Source: CORUM
Cell line: CCD-18Co cells
Purification: coimmunoprecipitation
Reference: PMID 15258589

Subunits (2):
- BRAF (B-Raf proto-oncogene, serine/threonine kinase): B-Raf protein
- MAP3K11 (mitogen-activated protein kinase kinase kinase 11): Mitogen-activated protein kinase kinase kinase 11

Complex: B-raf-MAP3K11 complex
MLK3 and B-Raf form a complex in vivo.
Functions: signaling
